Relations of Homo sapiens MISP in PhosphoSitePlus, through Pathway Commons

MISP has its phosphorylation controlled by AURKB [PMID 18212344, 20860994, 21712546, 22267324, 23186163, 23312004 and 4 more].